Mki67 (MGI:MGI:106035)
GO-CAM causal activity model. Organism: Mus musculus.

Annotated activities:
- Mki67 acts causally upstream of or within cell population proliferation (acts on population of epidermal cell) [direct assay: PMID 19303854]
- Mki67 acts causally upstream of or within cholangiocyte proliferation [direct assay: PMID 25446530]
- Mki67 acts causally upstream of or within epithelial cell proliferation [direct assay: PMID 33129760]
- Mki67 acts causally upstream of or within cell population proliferation (acts on population of basal cell) [direct assay: PMID 19303854]
- Mki67 acts causally upstream of or within meiotic cell cycle [direct assay: PMID 12355204]
- Mki67 acts causally upstream of or within cell population proliferation [direct assay: PMID 12972605]
- Mki67 acts causally upstream of or within hepatocyte proliferation [direct assay: PMID 25446530]
Other statements:
- Mki67 (located in chromosome, centromeric region) [direct assay: PMID 12355204]
- Mki67 (located in condensed chromosome) [direct assay: PMID 12355204]
- Mki67 (located in cytoplasm) [direct assay: PMID 11731231]
- Mki67 (located in nucleolus (part of 4-8 cell stage embryo; part of early embryonic cell (metazoa))) [direct assay: PMID 15237214]
- Mki67 (located in nucleolus (part of early embryonic cell (metazoa); part of 2-cell stage embryo)) [direct assay: PMID 15237214]
- Mki67 (located in nucleolus) [direct assay: PMID 12355204]
- Mki67 (located in nucleus (part of enteroendocrine cell; part of small intestine)) [direct assay: PMID 17257418]
- Mki67 (located in nucleus (part of epithelial cell; part of small intestine)) [direct assay: PMID 17257418]
- Mki67 (located in nucleus (part of first polar body)) [direct assay: PMID 15237214]
- Mki67 (located in nucleus (part of mammary gland epithelial cell)) [direct assay: PMID 18604197]
- Mki67 (located in nucleus (part of second polar body)) [direct assay: PMID 15237214]
- Mki67 (located in nucleus) [direct assay: PMID 24191021]
- Mki67 (located in nucleus) [direct assay: PMID 28811219]